# NFYC (nuclear transcription factor Y subunit gamma)

Organism: Homo sapiens
Source: CollecTRI2
Regulator class: DNA-binding transcription factor
Content: signed links from curated resources and from text mining of abstracts (ExTRI2); counts in brackets are statements of an increase or a decrease

Activated targets (16):
- AKR1C3 (aldo-keto reductase family 1 member C3): ExTRI2; PMID 36803994
- BCL2L11 (BCL2 like 11): ExTRI2; PMID 24014123
- CCND2 (cyclin D2): TRRUST; PMID 9339900
- CDKN1B (cyclin dependent kinase inhibitor 1B): TRRUST; PMID 15064717
- CIITA (class II major histocompatibility complex transactivator): ExTRI2; PMID 12663676
- COL1A2 (collagen type I alpha 2 chain): GEREDB; PMID 7814413
- FASN (fatty acid synthase): ExTRI2; PMID 25038053
- FXR2 (FMR1 autosomal homolog 2): TRRUST; PMID 16886907
- GCH1 (GTP cyclohydrolase 1): SIGNOR (2 up, 0 down); PMID 15496512
- GFI1B (growth factor independent 1B transcriptional repressor): TRRUST, SIGNOR (2 up, 0 down); PMID 19965638
- HLA-C (major histocompatibility complex, class I, C): ExTRI2; PMID 34600022
- HSPA1A (heat shock protein family A (Hsp70) member 1A): Pavlidis2021; PMID 24041570
- HSPA1B (heat shock protein family A (Hsp70) member 1B): Pavlidis2021; PMID 24041570
- IL10 (interleukin 10): CytReg; PMID 16256199
- PHGDH (phosphoglycerate dehydrogenase): SIGNOR (2 up, 0 down); PMID 18378410
- SOX18 (SRY-box transcription factor 18): TRRUST, SIGNOR (3 up, 0 down); PMID 18496767

Repressed targets (6):
- CDKN1A (cyclin dependent kinase inhibitor 1A): ExTRI2; PMID 27495011
- FGFR2 (fibroblast growth factor receptor 2): ExTRI2; PMID 36803994
- IL6 (interleukin 6): ExTRI2; PMID 29688769
- LIF (LIF interleukin 6 family cytokine): ExTRI2; PMID 29688769
- NR3C2 (nuclear receptor subfamily 3 group C member 2): ExTRI2, GEREDB (0 up, 2 down); PMID 20054001
- TNFSF11 (TNF superfamily member 11): CytReg; PMID 15601870

Targets with no sign in the literature, given a positive sign by the database's default rules (11):
- ABCB1 (ATP binding cassette subfamily B member 1): TRRUST; PMID 18234965
- BIRC6 (baculoviral IAP repeat containing 6): ExTRI2; PMID 36105077
- FAS (Fas cell surface death receptor): TRRUST; PMID 9261184
- FDPS (farnesyl diphosphate synthase): TRRUST; PMID 20450493
- FOS (Fos proto-oncogene, AP-1 transcription factor subunit): TRRUST; PMID 23595228
- HBB (hemoglobin subunit beta): TRRUST; PMID 15833715
- HOXB7 (homeobox B7): TRRUST; PMID 12697323
- HSPA4 (heat shock protein family A (Hsp70) member 4): ExTRI2; PMID 10446203
- LPIN1 (lipin 1): TRRUST; PMID 19553673
- SCNN1A (sodium channel epithelial 1 subunit alpha): ExTRI2; PMID 20054001
- SOX3 (SRY-box transcription factor 3): TRRUST; PMID 19799567
